RHEA:63236: streptomycin + ATP = 6-O-adenylylstreptomycin + diphosphate

Left side:
- streptomycin [streptomycin(3+)]: CHEBI:58007; formula C21H42N7O12, charge 3; SMILES C[NH2+][C@@H]1[C@H](O[C@H]2[C@H](O[C@H]3[C@H](O)[C@@H](O)[C@H](NC(N)=[NH2+])[C@@H](O)[C@@H]3NC(N)=[NH2+])O[C@@H](C)[C@]2(O)C=O)O[C@@H](CO)[C@H](O)[C@H]1O
- ATP [ATP(4−)]: CHEBI:30616; formula C10H12N5O13P3, charge -4; SMILES Nc1ncnc2c1ncn2[C@@H]1O[C@H](COP(=O)([O-])OP(=O)([O-])OP(=O)([O-])[O-])[C@@H](O)[C@H]1O
Right side:
- 6-O-adenylylstreptomycin [6-O-adenylylstreptomycin(2+)]: CHEBI:146262; formula C31H53N12O18P, charge 2; SMILES C[NH2+][C@@H]1[C@H](O[C@H]2[C@H](O[C@H]3[C@H](O)[C@@H](OP(=O)([O-])OC[C@H]4O[C@@H](n5cnc6c(N)ncnc65)[C@H](O)[C@@H]4O)[C@H](NC(N)=[NH2+])[C@@H](O)[C@@H]3NC(N)=[NH2+])O[C@@H](C)[C@]2(O)C=O)O[C@@H](CO)[C@H](O)[C@H]1O
- diphosphate [diphosphate(3−)]: CHEBI:33019; formula HO7P2, charge -3; SMILES O=P([O-])([O-])OP(=O)([O-])O
Reaction SMILES (left to right): C[NH2+][C@@H]1[C@H](O[C@H]2[C@H](O[C@H]3[C@H](O)[C@@H](O)[C@H](NC(N)=[NH2+])[C@@H](O)[C@@H]3NC(N)=[NH2+])O[C@@H](C)[C@]2(O)C=O)O[C@@H](CO)[C@H](O)[C@H]1O.NC1=NC=NC2=C1N=CN2[C@@H]1O[C@H](COP(=O)([O-])OP(=O)([O-])OP(=O)([O-])[O-])[C@@H](O)[C@H]1O>>C[NH2+][C@@H]1[C@H](O[C@H]2[C@H](O[C@H]3[C@H](O)[C@@H](OP(=O)([O-])OC[C@H]4O[C@@H](N5C=NC6=C5N=CN=C6N)[C@H](O)[C@@H]4O)[C@H](NC(N)=[NH2+])[C@@H](O)[C@@H]3NC(N)=[NH2+])O[C@@H](C)[C@]2(O)C=O)O[C@@H](CO)[C@H](O)[C@H]1O.O=P([O-])([O-])OP(=O)([O-])O
Status: approved, chemically balanced.
Comment: Published in: Kano, M., K. Ohmiya, T. Kanda, N. Noguchi, and K. O'hara. 1987. Purification and characterization of chromosomal streptomycin adenylyltransferase from derivatives of Bacillus subtilis Marburg 168. FEMS Microbiol. Lett. 40: 223-228. DOI:doi.org/10.1128/AAC.32.6.949-b

Enzymes curated in Swiss-Prot (3 proteins, 3 organisms):
- Bacillus subtilis (strain 168): aadK, Aminoglycoside 6-adenylyltransferase (P17585; experimental; PMID:15984036, PMID:17609790)
- Campylobacter jejuni: aadK, Aminoglycoside 6-adenylyltransferase (P0DTV9; curator inference; PMID:15917546)
- Staphylococcus aureus: str, Aminoglycoside 6-adenylyltransferase (P12055; by similarity)

Literature: PMID:16557683, PMID:3137862, PMID:15984036
